Relations of Homo sapiens MIR4468 in Comparative Toxicogenomics Database, through Pathway Commons

MIR4468 is affected by decabromodiphenyl ether [PMID 34166751]; paraquat [PMID 28619522]; sodium fluoride [PMID 26339601].